MNXR197034: reaction in the MetaNetX namespace

Reaction: S-adenosyl-L-homocysteine (MNXM1102167) + Haemanthamine (MNXM1368638) + 2 H(+) (MNXM1) = S-adenosyl-L-methionine (MNXM1363767) + 11-hydroxyvittatine (MNXM1371559)
Mass and charge balanced.
Compounds:
- S-adenosyl-L-homocysteine (MNXM1102167; chebi:57856), C14H20N6O5S, charge 0, SMILES NC1=NC=NC2=C1N=CN2[C@@H]1O[C@H](CSCC[C@H]([NH3+])C(=O)[O-])[C@@H](O)[C@H]1O
- Haemanthamine (MNXM1368638; chebi:5600), C17H19NO4, charge 0, SMILES CO[C@@H]1C=C[C@@]23C4=C(C=C5OCOC5=C4)CN(C[C@@H]2O)[C@H]3C1
- H(+) (MNXM1; mnx:PROTON), H, charge 1, SMILES [H+]
- S-adenosyl-L-methionine (MNXM1363767; chebi:59789), C15H23N6O5S, charge 1, SMILES C[S+](CC[C@H]([NH3+])C(=O)[O-])C[C@H]1O[C@@H](N2C=NC3=C2N=CN=C3N)[C@H](O)[C@@H]1O
- 11-hydroxyvittatine (MNXM1371559; seedM:cpd32768), C16H18NO4, charge 1, SMILES O[C@@H]1C=C[C@@]23C4=CC5=C(C=C4C[N@@H+](C[C@@H]2O)[C@H]3C1)OCO5

The same reaction in each source database:
- ModelSEED rxn45312: S-Adenosyl-L-methionine + 11-hydroxyvittatine = S-Adenosyl-homocysteine + H+ + hemanthamine
